L-histidine biosynthesis in Clostridium acetobutylicum (strain ATCC 824 / DSM 792 / JCM 1419 / IAM 19013 / LMG 5710 / NBRC 13948 / NRRL B-527 / VKM B-1787 / 2291 / W)

Class: Amino-acid biosynthesis

Sub-pathway: L-histidine from 5-phospho-alpha-D-ribose 1-diphosphate
Step 1 of 9: ATP phosphoribosyltransferase, gene hisG (CA_C0936), UniProt Q97KI3, EC 2.4.2.17
  1-(5-phospho-beta-D-ribosyl)-ATP + diphosphate = 5-phospho-alpha-D-ribose 1-diphosphate + ATP [RHEA:18473]
  Location: Cytoplasm
  Function: Catalyzes the condensation of ATP and 5-phosphoribose 1-diphosphate to form N'-(5'-phosphoribosyl)-ATP (PR-ATP). Has a crucial role in the pathway because the rate of histidine biosynthesis seems to be controlled primarily by regulation of HisG enzymatic activity (By similarity).
Step 1 of 9: ATP phosphoribosyltransferase regulatory subunit, gene hisZ (CA_C0935), UniProt Q97KI4
  Location: Cytoplasm
  Function: Required for the first step of histidine biosynthesis. May allow the feedback regulation of ATP phosphoribosyltransferase activity by histidine (By similarity).
Step 2 of 9: Phosphoribosyl-ATP pyrophosphatase, gene hisE (CA_C0943), UniProt Q97KH6, EC 3.6.1.31
  1-(5-phospho-beta-D-ribosyl)-ATP + H2O = 1-(5-phospho-beta-D-ribosyl)-5'-AMP + diphosphate + H(+) [RHEA:22828]
  Location: Cytoplasm
Step 3 of 9: Phosphoribosyl-AMP cyclohydrolase, gene hisI (CA_C0942), UniProt Q97KH7, EC 3.5.4.19
  1-(5-phospho-beta-D-ribosyl)-5'-AMP + H2O = 1-(5-phospho-beta-D-ribosyl)-5-[(5-phospho-beta-D-ribosylamino)methylideneamino]imidazole-4-carboxamide [RHEA:20049]
  Cofactors: Mg(2+), Zn(2+)
  Location: Cytoplasm
  Function: Catalyzes the hydrolysis of the adenine ring of phosphoribosyl-AMP.
  Evidence for the pathway: by sequence model
Step 4 of 9: 1-(5-phosphoribosyl)-5-[(5-phosphoribosylamino)methylideneamino] imidazole-4-carboxamide isomerase, gene hisA (CA_C0940), UniProt Q97KH9, EC 5.3.1.16
  1-(5-phospho-beta-D-ribosyl)-5-[(5-phospho-beta-D-ribosylamino)methylideneamino]imidazole-4-carboxamide = 5-[(5-phospho-1-deoxy-D-ribulos-1-ylimino)methylamino]-1-(5-phospho-beta-D-ribosyl)imidazole-4-carboxamide [RHEA:15469]
  Location: Cytoplasm
Step 5 of 9: Imidazole glycerol phosphate synthase subunit HisF, gene hisF (CA_C0941), UniProt Q97KH8, EC 4.3.2.10
  5-[(5-phospho-1-deoxy-D-ribulos-1-ylimino)methylamino]-1-(5-phospho-beta-D-ribosyl)imidazole-4-carboxamide + L-glutamine = D-erythro-1-(imidazol-4-yl)glycerol 3-phosphate + 5-amino-1-(5-phospho-beta-D-ribosyl)imidazole-4-carboxamide + L-glutamate + H(+) [RHEA:24793]
  Location: Cytoplasm
  Function: IGPS catalyzes the conversion of PRFAR and glutamine to IGP, AICAR and glutamate. The HisF subunit catalyzes the cyclization activity that produces IGP and AICAR from PRFAR using the ammonia provided by the HisH subunit (By similarity).
Step 5 of 9: Imidazole glycerol phosphate synthase subunit HisH, gene hisH (CA_C0939), UniProt Q97KI0, EC 4.3.2.10, 3.5.1.2
  5-[(5-phospho-1-deoxy-D-ribulos-1-ylimino)methylamino]-1-(5-phospho-beta-D-ribosyl)imidazole-4-carboxamide + L-glutamine = D-erythro-1-(imidazol-4-yl)glycerol 3-phosphate + 5-amino-1-(5-phospho-beta-D-ribosyl)imidazole-4-carboxamide + L-glutamate + H(+) [RHEA:24793]
  L-glutamine + H2O = L-glutamate + NH4(+) [RHEA:15889]
  Location: Cytoplasm
  Evidence for the pathway: by sequence model
Step 6 of 9: Imidazoleglycerol-phosphate dehydratase, gene hisB (CA_C0938), UniProt Q97KI1, EC 4.2.1.19
  D-erythro-1-(imidazol-4-yl)glycerol 3-phosphate = 3-(imidazol-4-yl)-2-oxopropyl phosphate + H2O [RHEA:11040]
  Location: Cytoplasm
  Evidence for the pathway: by sequence model
Step 7 of 9: Histidinol-phosphate aminotransferase, gene hisC (CA_C3031), UniProt Q97ES6, EC 2.6.1.9
  L-histidinol phosphate + 2-oxoglutarate = 3-(imidazol-4-yl)-2-oxopropyl phosphate + L-glutamate [RHEA:23744]
  Cofactors: pyridoxal 5'-phosphate
  Evidence for the pathway: by sequence model
Step 8 of 9: Probable histidinol-phosphatase, gene hisK (CA_C2727), UniProt P58291, EC 3.1.3.15
  L-histidinol phosphate + H2O = L-histidinol + phosphate [RHEA:14465]
Step 9 of 9: Histidinol dehydrogenase, gene hisD (CA_C0937), UniProt Q97KI2, EC 1.1.1.23
  L-histidinol + 2 NAD(+) + H2O = L-histidine + 2 NADH + 3 H(+) [RHEA:20641]
  Cofactors: Zn(2+)
  Function: Catalyzes the sequential NAD-dependent oxidations of L-histidinol to L-histidinaldehyde and then to L-histidine.
  Evidence for the pathway: by sequence model
